EC 2.3.1.B38: heptylquinolone synthase (BRENDA)
Reaction: Octanoyl-CoA + 2-aminobenzoylacetate = 2-heptylquinolin-4(1H)-one + CO2 + H2O
Class: Transferases > Acyltransferases > Transferring groups other than aminoacyl groups
Synonyms: PqsB, PqsBC, PqsC

Protein in Pseudomonas aeruginosa: A0A0H2Z7A3, A0A0H2Z7K6 (A0A0H2Z7A3 i.e. subunit PqsC, and A0A0H2Z7K6, i.e. subunit PqsB) [Dulcey 2013]; pqsC (Q9I4X1) (subunit PqsC) [Drees 2016]; pqsC (Q9I4X1), pqsB (Q9I4X2) (2-heptyl-4(1H)-quinolone synthase subunits PqsC and PqsB) [Allegretta 2017]
Natural substrates and products in Pseudomonas aeruginosa: the catalytic His269 residue is not involved in acyl-enzyme formation, but contributes to an acylation-dependent increase in affinity for the second substrate 2-aminobenzoylacetate. Octanoylation of Cys129 of PqsC is independent of His269 [Drees 2016]; octanoyl-CoA + 2-aminobenzoylacetate -> CoA + 2-heptylquinolin-4(1H)-one + CO2 + H2O (product: product is a signal molecule in Pseudomonas aeruginosa. The initial product is 1-(2-aminophenyl)decane-1,3-dione which spontaneously rearranges to the product under the elimination of water) [Drees 2016]; octanoyl-CoA + (2-aminobenzoyl)acetate -> 2-heptyl-4-quinolone + CoA + CO2 + H2O [Allegretta 2017]
Inhibitors (-) in Pseudomonas aeruginosa: 2-aminoacetophenone (pathway-inherent competitive inhibitor. EC50 of 46 microM in the in vitro assay) [Drees 2016]; 2-heptyl-4(1H)-quinolone and 2-heptyl-3-hydroxy-4(1H)-quinolone as well as ,4-dihydroxyquinoline at concentrations up to 50 microM do not affect PqsBC activity [Drees 2016]; (furan-3-yl)(2-nitrophenyl)methanol (PqsBC inhibitor reduces the production of the MvfR natural ligands in wild-type strain PA14 down to 34% at its highest concentration) [Allegretta 2017]; ethyl 3-benzyl-1-[2-(4-fluoroanilino)-2-oxoethyl]-2,4-dioxo-1,3,4,5,6,8-hexahydropyrido[4',3':4,5]thieno[2,3-d]pyrimidine-7(2H)-carboxylate (PqsBC inhibitor reduces the production of the MvfR natural ligands in wild-type strain PA14 down to 35% at its highest concentration) [Allegretta 2017]; Pseudomonas aeruginosa is a Gram-negative bacterium, which causes opportunistic infections in immuno-compromised individuals. Due to its multiple resistances toward antibiotics, the development of new drugs is required. Interfering with quorum sensing (QS), a cell-to-cell communication system, has shown to be highly efficient in reducing Pseudomonas aeruginosa pathogenicity. One of its QS systems employs Pseudomonas quinolone signal (PQS) and 4-hydroxy-2-heptylquinoline (HHQ) as signal molecules. Both activate the transcriptional regulator MvfR (Multiple Virulence Factor Regulator), also called PqsR, driving the production of QS molecules as well as toxins and biofilm formation. Effects of QS inhibitors (QSIs), such as MvfR antagonists and PqsBC inhibitors, on the biosynthesis of the MvfR-regulated small molecules 2'-aminoacetophenone (2-AA), dihydroxyquinoline (DHQ), 4-hydroxy-2-heptylquinoline (HHQ), Pseudomonas quinolone signal (PQS), and 4-hydroxy-2-heptylquinoline-N-oxide (HQNO). The employed synthetic MvfR antagonist fully inhibits pqs small molecule formation showing expected sigmoidal dose-response curves for 2-AA, HQNO, HHQ, and PQS [Allegretta 2017]
Ki in Pseudomonas aeruginosa: 0.054-0.056 mM for 2-aminoacetophenone (pH 8.2, temperature not specified in the publication) [Drees 2016]
KM in Pseudomonas aeruginosa: 0.006 mM for octanoyl-CoA (pH 8.2, temperature not specified in the publication) [Drees 2016]; 0.105 mM for 2-aminobenzoylacetate (pH 8.2, temperature not specified in the publication) [Drees 2016]
kcat in Pseudomonas aeruginosa: 6.8 s-1 for octanoyl-CoA (pH 8.2, temperature not specified in the publication) [Drees 2016]
Function in Pseudomonas aeruginosa: physiological function (4-hydroxy-2-alkylquinoline biosynthesis, which requires the PqsABCD enzymes, proceeds by a two-step pathway: PqsD mediates the synthesis of 2-aminobenzoylacetate from anthraniloyl-coenzyme A and malonyl-coenzyme A, then the decarboxylating coupling of 2-aminobenzoylacetate to an octanoate group linked to PqsC produces 4-hydroxy-2-heptylquinoline, the direct precursor of 3,4-dihydroxy-2-heptylquinoline. PqsB is tightly associated with PqsC and required for the second step. None of the pqsA-, pqsB-, pqsC-, and pqs- mutants produces measurable amounts of 4-hydroxy-2-alkylquinolines, and PqsB and PqsC have to be present simultaneously to transform the intermediate into 4-hydroxy-2-heptylquinoline) [Dulcey 2013]; malfunction (effects of QS inhibitors (QSIs), such as MvfR antagonists and PqsBC inhibitors, on the biosynthesis of the MvfR-regulated small molecules 2'-aminoacetophenone (2-AA), dihydroxyquinoline (DHQ), 4-hydroxy-2-heptylquinoline (HHQ), Pseudomonas quinolone signal (PQS), and 4-hydroxy-2-heptylquinoline-N-oxide (HQNO)) [Allegretta 2017]; metabolism (the 2-heptyl-4(1H)-quinolone synthase is involved in the biosynthetic pathway of MvfR-related small molecules. In-depth profiling of MvfR-regulated small molecules in Pseudomonas aeruginosa after quorum sensing inhibitor treatment) [Allegretta 2017]
Variants in Pseudomonas aeruginosa: C129A (mutation in catalytic dyad, crystallization data) [Drees 2016]; V299N (substitution leads to significant activity toward the deamino substrate analog benzoylacetate, suggesting that the substrate 2-aminobenzoylacetate itself supplies the asparagine-equivalent amino function that assists in catalysis) [Drees 2016]; Pseudomonas aeruginosa strain PA14 isogenic transposon pqsC mutant [Allegretta 2017]
Crystal structure in Pseudomonas aeruginosa: mutant C129A, to 2 A resolution, space group P212121. The heterodimer displays a pseudo 2fold symmetry. Subunit PqsC has an active site comprised of Cys129 and His269 [Drees 2016]
Names used in Pseudomonas aeruginosa: PqsB [Dulcey 2013, Allegretta 2017]; PqsC [Dulcey 2013, Allegretta 2017]; PqsBC [Drees 2016, Allegretta 2017]; 2-heptyl-4(1H)-quinolone synthase [Allegretta 2017]

Protein in Pseudomonas aeruginosa 1C / Pseudomonas aeruginosa ATCC 15692 / Pseudomonas aeruginosa CIP 104116 / Pseudomonas aeruginosa DSM 22644 / Pseudomonas aeruginosa JCM 14847 / Pseudomonas aeruginosa LMG 12228 / Pseudomonas aeruginosa PRS 101: pqsC (Q9I4X1), pqsB (Q9I4X2) (2-heptyl-4(1H)-quinolone synthase subunits PqsC and PqsB) [Allegretta 2017]
Natural substrates and products in Pseudomonas aeruginosa 1C / Pseudomonas aeruginosa ATCC 15692 / Pseudomonas aeruginosa CIP 104116 / Pseudomonas aeruginosa DSM 22644 / Pseudomonas aeruginosa JCM 14847 / Pseudomonas aeruginosa LMG 12228 / Pseudomonas aeruginosa PRS 101: octanoyl-CoA + (2-aminobenzoyl)acetate -> 2-heptyl-4-quinolone + CoA + CO2 + H2O [Allegretta 2017]

Protein in Pseudomonas aeruginosa UCBPP-PA14: A0A0H2Z7A3, A0A0H2Z7K6 (A0A0H2Z7A3 i.e. subunit PqsC, and A0A0H2Z7K6, i.e. subunit PqsB) [Dulcey 2013]

References:
[Dulcey 2013] Dulcey, C.E.; Dekimpe, V.; Fauvelle, D.A.; Milot, S.; Groleau, M.C.; Doucet, N.; Rahme, L.G.; Lepine, F.; Deziel, E. The end of an old hypothesis: the Pseudomonas signaling molecules 4-hydroxy-2-alkylquinolines derive from fatty acids, not 3-ketofatty acids (2013), Chem. Biol., 20, 1481-1491.
[Drees 2016] Drees, S.L.; Li, C.; Prasetya, F.; Saleem, M.; Dreveny, I.; Williams, P.; Hennecke, U.; Emsley, J.; Fetzner, S. PqsBC, a condensing enzyme in the biosynthesis of the Pseudomonas aeruginosa quinolone signal: crystal structure, inhibition, and reaction mechanism (2016), J. Biol. Chem., 291, 6610-6624.
[Allegretta 2017] Allegretta, G.; Maurer, C.; Eberhard, J.; Maura, D.; Hartmann, R.; Rahme, L.; Empting, M. In-depth profiling of MvfR-regulated small molecules in Pseudomonas aeruginosa after Quorum Sensing inhibitor treatment (2017), Front. Microbiol., 8, 924 .